Reaction: a cytidine-thymine dinucleotide in DNA = a cytidine(6-4)thymidine in DNA
Not balanced or not checked.
Compounds:
- a cytidine-thymine dinucleotide in DNA (MNXM1091202; rheaG:16049)
- a cytidine(6-4)thymidine in DNA (MNXM1091205; rheaG:16052)

The same reaction in each source database:
- Rhea: a cytidine(6-4)thymidine in DNA = a cytidine-thymine dinucleotide in DNA

Names: (6-4)DNA photolyase
EC numbers: 4.1.99.13 ((6-4)DNA photolyase)
Source identifiers: Rhea 62244
MetaNetX MNXR171784
